Pathway figure: Experimental results of Rap1 pathway knockout from Falco et al
Paper: Computational modelling of cancerous mutations in the EGFR/ERK signalling pathway. Richard J Orton, et al. BMC Syst Biol. 2009;3:100-100. PMC2764635, F7
Candidate Homo sapiens genes, from OCR of the figure and alias matching: FRS2, GRB2, GAB1, RET

Caption: Experimental results of Rap1 pathway knockout from Falco et al. (2007) []: On the left, is a schematic of the mutated RET/PTC1 pathway as presented in []. On the right, is a table containing a summary of the results from the Gab1 knock down experiment using si-RNA in two different human PTC cell lines (BHP 10-3 and BHP 2-7) from [] (please refer to Figure 5c in [] for original blots); pMEK and pERK represent the activated phosphorylated forms of MEK and ERK, respectively, whilst Rap1GTP represents the activated GTP loaded form of Rap1.
